Organism: Helicobacter hepaticus (strain ATCC 51449 / 3B1)

Sub-pathway: lipid IV(A) from (3R)-3-hydroxytetradecanoyl-[acyl-carrier-protein] and UDP-N-acetyl-alpha-D-glucosamine
Step 2 of 6: UDP-3-O-acyl-N-acetylglucosamine deacetylase, gene lpxC (HH_1015), UniProt Q7VHF2, EC 3.5.1.108
  a UDP-3-O-[(3R)-3-hydroxyacyl]-N-acetyl-alpha-D-glucosamine + H2O = a UDP-3-O-[(3R)-3-hydroxyacyl]-alpha-D-glucosamine + acetate [RHEA:67816]
  Cofactors: Zn(2+)
  Evidence for the pathway: by sequence model

Pathway: lipid IV(A) biosynthesis (glycolipid biosynthesis) in Helicobacter hepaticus (strain ATCC 51449 / 3B1).
